Organism: Bacillus anthracis

Sub-pathway: 5-phospho-alpha-D-ribose 1-diphosphate from D-ribose 5-phosphate (route I)
Step 1 of 1: Ribose-phosphate pyrophosphokinase, gene prs (BA_0049), UniProt Q81VZ0, EC 2.7.6.1
  D-ribose 5-phosphate + ATP = 5-phospho-alpha-D-ribose 1-diphosphate + AMP + H(+) [RHEA:15609]
  Cofactors: Mg(2+)
  Location: Cytoplasm
  Evidence for the pathway: by sequence model

Pathway: 5-phospho-alpha-D-ribose 1-diphosphate biosynthesis (metabolic intermediate biosynthesis) in Bacillus anthracis.
